Kinetic measurements of one enzymatic reaction
Pseudomonas aeruginosa: Transferring alkyl or aryl groups, other than methyl groups (EC 2.5.1), A6V1U9. Source: Chemical mechanism and substrate specificity of RhlI, an acylhomoserine lactone synthase from Pseudomonas aeruginosa (PMID 15723540).
  - forward direction; recombinant; pH 7.2; Km(Butanoyl-CoA) 0.0002 ± 2.2e-05 M, concentration(S-Adenosyl-L-methionine) 0.0001 M, kcat 0.05 ± 0.002 s^-1, kcat/Km(Butanoyl-CoA) 250 ± 30 M^-1 s^-1

Reaction: S-Adenosyl-L-methionine + Butanoyl-CoA <-> Coenzyme A + 5'-Deoxy-5'-(methylthio)adenosine + N-Butyryl-L-homoserine lactone (SABIO-RK)
MetaNetX Reaction: MNXR133123